A KEGG ortholog group

Diseases
- Hypogonadotropic hypogonadism (H00255)

Functional classification
- KEGG Orthology (KO) > Not Included in Pathway or Brite > Unclassified: signaling and cellular processes > Signaling proteins

This ortholog is protein sprouty homolog 4.
KEGG ortholog K17385
Symbol: SPRY4

Genes in model organisms
- Homo sapiens (human): SPRY4
- Mus musculus (house mouse): Spry4
- Rattus norvegicus (rat): Spry4
- Danio rerio (zebrafish): spry4

References
- Mason JM et al. Sprouty proteins: multifaceted negative-feedback regulators of receptor tyrosine kinase signaling. Trends Cell Biol 16:45-54 (2006) doi:10.1016/j.tcb.2005.11.004
- Leeksma OC et al. Human sprouty 4, a new ras antagonist on 5q31, interacts with the dual specificity kinase TESK1. Eur J Biochem 269:2546-56 (2002) doi:10.1046/j.1432-1033.2002.02921.x
